Trax: A versatile signaling protein plays key roles in synaptic plasticity and DNA repair
Trax: A versatile signaling protein plays key roles in synaptic plasticity and DNA repair. Yijuang Chern, et al. Neurobiol Learn Mem. ;159:46-51. PMC6329659, F4

The A2AR interacts with TRAX, which forms a complex with GSK3β and DISCI. Inhibition of GSK3P by A2AR activation or GSK3β inhibition releases TRAX from this complex allowing it to translocate to the nucleus where it facilitates ATM-mediated DNA repair.

Automatic matches of the figure's words to Homo sapiens gene names (unchecked): DISC1, ATM, GSK3B, H2AX
